SUMO3: innate immunity interactions
Curated in InnateDB. Organism: Homo sapiens.

Complex of 3 interactors (physical association). pull down, PMID 21331046